demethylbellidifolin
Rattus norvegicus, Comparative Toxicogenomics Database, MeSH C467829

Demethylbellidifolin results in increased expression of mRNA:
- Gclc, Hmox1 (PMID 30800665)

Demethylbellidifolin results in increased expression of protein:
- Gclc, Hmox1 (PMID 30800665)
